Relations of Homo sapiens L-glutamate(1-) in Recon X, through Pathway Commons
The pairs below are inferred automatically from reactions and complexes. Any citations are for those, not for the pair itself.

L-glutamate(1-) is produced from (6S)-5,6,7,8-tetrahydrofolate(2-) [PMID 7901203, 10773664, 12815595]; (R)-3-aminoisobutyric acid [PMID 5773299]; (S)-3-aminoisobutyric acid; 1-pyrroline-5-carboxylate [PMID 8621661, 9700195]; 2-oxoglutarate(2-) [PMID 429360, 454616, 754189, 1737786, 1931970, 1973834 and 49 more]; 3-hydroxy-L-kynurenine [PMID 8908429, 10559215, 13357462]; 3-sulfino-L-alanine(1-) [PMID 3346220]; 4-Aminobutanoate [PMID 7721088, 10407778]; 4-methylthio-2-oxobutanoate; 5'-xanthylate(2-) [PMID 7706277, 8089153]; 5-O-phosphonato-alpha-D-ribofuranosyl diphosphate(5-) [PMID 762062, 4348202, 4726295, 8106516, 8380692, 9108165 and 1 more]; 5-oxoprolinate [PMID 9751079]; Apotransferrin [PMID 17466261]; D-fructose 6-phosphate(2-) [PMID 1460020, 10198162, 11842094]; L-2-aminoadipate(1-) [PMID 8087205, 12126930, 18056995, 18056996]; L-alanine [PMID 454616, 2088925, 11863375, 15663181]; L-alpha-aminobutyric acid [PMID 6820415]; L-aspartate(1-) [PMID 2225456, 2241899, 2564390, 2886907, 4052435, 6930651 and 1 more]; L-cysteate(1-) [PMID 3346220]; L-cysteine [PMID 754189, 7113743, 15189131]; L-glutamic 5-semialdehyde [PMID 1286669, 2211729]; L-glutamine [PMID 1460020, 2564390, 2886907, 8106516, 8380692, 9108165 and 4 more]; L-isoleucine [PMID 6933702, 9165094]; L-kynurenine [PMID 10756023, 13069505, 15016471, 18056995]; L-leucine [PMID 6933702, 9165094].
L-glutamate(1-) is produced from L-phenylalanine; L-saccharopinate(1-) [PMID 235294, 4774398, 10775527]; L-tyrosine [PMID 1973834]; L-valine [PMID 6933702, 9165094]; Leukotriene C5 [PMID 6096400, 6330066]; N(2)-formyl-N(1)-(5-phospho-D-ribosyl)glycinamide(2-); N-formimidoyl-L-glutamate(2-) [PMID 7901203, 10773664, 12815595]; Prothrombin [PMID 17466261]; UTP(4-) [PMID 10899599, 16179339, 16820675]; ammonium [PMID 429360, 3368458, 11903050, 12054821, 12324473]; apo-[acyl-carrier protein] [PMID 17466261]; beta-alanine [PMID 15304357]; deamido-NAD(+) [PMID 12547821]; erythro-4-hydroxy-L-glutamate(1-) [PMID 13948827, 15849464]; gamma-glutamyl-beta-aminopropiononitrile [PMID 1968061]; gamma-glutamyl-beta-cyanoalanine [PMID 1968061]; glutathionate(1-) [PMID 1968061, 3511062]; hydrogencarbonate [PMID 4684686, 8619816]; leukotriene C4(2-) [PMID 1968061, 6120203, 18357468, 18357469]; leukotriene F4 [PMID 12729612]; ornithine [PMID 9514741].
L-glutamate(1-) is used to produce (R)-3-aminoisobutyric acid [PMID 5773299]; (S)-3-aminoisobutyric acid; 2-oxoglutarate(2-) [PMID 429360, 454616, 754189, 1737786, 1931970, 1973834 and 43 more]; 3-hydroxy-L-kynurenine [PMID 8908429, 10559215]; 4-Aminobutanoate [PMID 1924293, 7721088, 8088791, 10407778]; Apotransferrin [PMID 911815, 10049700, 10574970, 11389679, 11557028, 11564694 and 4 more]; L-2-aminoadipate(1-) [PMID 8087205, 12126930, 18056995, 18056996]; L-alanine [PMID 454616, 2088925, 11863375, 15663181]; L-alpha-aminobutyric acid [PMID 6820415]; L-aspartate(1-) [PMID 2225456, 2241899, 4052435, 6930651, 26902786, 31422819]; L-cysteate(1-) [PMID 3346220]; L-cysteine [PMID 754189, 7113743, 15189131]; L-gamma-glutamyl phosphate(2-) [PMID 10037775]; L-gamma-glutamyl-L-cysteinate(1-) [PMID 7826375, 9675072]; L-glutamic 5-semialdehyde [PMID 1286669, 2211729]; L-glutamine; L-isoleucine [PMID 6933702, 9165094]; L-kynurenine [PMID 10756023]; L-leucine [PMID 6933702, 9165094]; L-methionine [PMID 2543672]; L-phenylalanine; L-saccharopinate(1-) [PMID 235294, 4774398]; L-tyrosine [PMID 1973834]; L-valine [PMID 6933702, 9165094]; Leukotriene C5 [PMID 6096400, 6330066].
L-glutamate(1-) is used to produce N-acetyl-L-glutamate(2-) [PMID 12459178]; O-phospho-L-serine [PMID 12633500]; Prothrombin [PMID 911815, 10049700, 10574970, 11389679, 11557028, 11564694 and 4 more]; adenosine 5'-monophosphate [PMID 911815, 1874447, 1998498, 2176490, 2785919, 3170595 and 23 more]; ammonium [PMID 429360, 3368458, 11903050, 12054821, 12324473]; apo-[acyl-carrier protein] [PMID 911815, 10049700, 10574970, 11389679, 11557028, 11564694 and 4 more]; beta-alanine [PMID 15304357]; coenzyme A(4-) [PMID 12459178, 15050968]; gamma-glutamyl-beta-aminopropiononitrile [PMID 1968061]; gamma-glutamyl-beta-cyanoalanine [PMID 1968061]; glutathionate(1-) [PMID 1968061, 3511062]; leukotriene C4(2-) [PMID 1968061, 6120203, 18357468, 18357469]; leukotriene F4 [PMID 12729612]; ornithine [PMID 9514741]; thioredoxin dithiol [PMID 1874447, 1998498, 2176490, 2785919, 3170595, 10591208 and 8 more].
L-glutamate(1-) reacts with (6S)-5,6,7,8-tetrahydrofolate(2-) [PMID 1409616, 2645826, 2695555, 7027025, 7142207, 8662720 and 2 more]; 10-formyltetrahydrofolate(2-) [PMID 10777604]; 2-methyl-3-oxopropanoate [PMID 5773299]; 2-oxoadipate(2-) [PMID 8087205, 12126930, 18056995, 18056996]; 2-oxobutanoate [PMID 6820415]; 3-(4-hydroxyphenyl)pyruvate [PMID 1973834, 16602095, 16640556, 21153519]; 3-cyano-L-alanine [PMID 1968061]; 3-mercaptopyruvate [PMID 754189, 7113743, 15189131]; 3-methyl-2-oxobutanoate [PMID 6933702, 9165094, 11264579, 12269802]; 3-methyl-2-oxovalerate [PMID 6933702, 9165094, 11264579, 12269802, 16141215]; 3-oxopropanoate [PMID 15304357]; 3-phosphonatooxypyruvate(3-) [PMID 12633500]; 3-sulfonatopyruvate(2-) [PMID 3346220]; 4-methyl-2-oxopentanoate [PMID 6933702, 9165094, 11264579, 12269802, 16141215]; 4-methylthio-2-oxobutanoate [PMID 2543672]; 4-oxobutanoate [PMID 7721088, 10407778]; L-alanine [PMID 911815, 1874447, 1998498, 2176490, 2785919, 3170595 and 23 more]; L-allysine [PMID 235294, 4774398]; L-argininium(1+) [PMID 911815, 8602861, 8661012, 10049700, 10395894, 10574970 and 15 more]; L-asparagine [PMID 911815, 1874447, 1998498, 2176490, 2785919, 3170595 and 23 more]; L-aspartate(1-) [PMID 911815, 1874447, 1998498, 2176490, 2785919, 3170595 and 23 more]; L-cysteine [PMID 911815, 1874447, 1998498, 2176490, 2785919, 3170595 and 23 more]; L-cysteinylglycine [PMID 1968061, 3511062]; L-glutamic 5-semialdehyde [PMID 9514741]; L-glutamine [PMID 911815, 1874447, 1998498, 2176490, 2785919, 3170595 and 23 more].
L-glutamate(1-) reacts with L-histidine [PMID 911815, 1874447, 1998498, 2176490, 2785919, 3170595 and 23 more]; L-isoleucine [PMID 911815, 1874447, 1998498, 2176490, 2785919, 3170595 and 23 more]; L-leucine [PMID 911815, 1874447, 1998498, 2176490, 2785919, 3170595 and 23 more]; L-lysinium(1+) [PMID 911815, 1874447, 1998498, 2176490, 2785919, 3170595 and 23 more]; L-methionine [PMID 911815, 1874447, 1998498, 2176490, 2785919, 3170595 and 23 more]; L-phenylalanine [PMID 911815, 1874447, 1998498, 2176490, 2785919, 3170595 and 23 more]; L-proline [PMID 911815, 1874447, 1998498, 2176490, 2785919, 3170595 and 23 more]; L-serine [PMID 911815, 1874447, 1998498, 2176490, 2785919, 3170595 and 23 more]; L-threonine [PMID 911815, 1874447, 1998498, 2176490, 2785919, 3170595 and 23 more]; L-tryptophan [PMID 911815, 1874447, 1998498, 2176490, 2785919, 3170595 and 23 more]; L-tyrosine [PMID 911815, 1874447, 1998498, 2176490, 2785919, 3170595 and 23 more]; L-valine [PMID 911815, 1874447, 1998498, 2176490, 2785919, 3170595 and 23 more]; Leukotriene D5 [PMID 6096400, 6330066]; Oxaloacetate [PMID 2225456, 6930651]; Xanthurenate-8-O-beta-D-glucoside [PMID 10409626]; acetyl-CoA(4-) [PMID 12459178, 15050968]; ammonium [PMID 16267323, 18005987]; dihydrofolate(2-) [PMID 10777604]; glycine [PMID 911815, 1874447, 1998498, 2176490, 2785919, 3170595 and 23 more]; keto-phenylpyruvate; kynurenate [PMID 10756023]; leukotriene D4 [PMID 1968061, 6120203, 18357468, 18357469]; leukotriene E4(1-) [PMID 12729612]; pyruvate [PMID 454616, 1931970, 2088925, 9119391, 11863375, 15663181 and 1 more]; xanthurenate [PMID 8908429, 10559215].